Reaction: NAD+ + Succinate <-> NADH + H+ + Fumarate (SABIO-RK)

Klebsiella pneumoniae: fumarate reductase (NADH) (EC 1.3.1.6), KPK_2907 (B5XRB0). Source: A new water-soluble bacterial NADH: fumarate oxidoreductase (PMID 33107907).
  - H+ + Fumarate + NADH => NAD+ + Succinate; cofactor Riboflavin-5-phosphate, FAD; rate law Michaelis-Menten; recombinant; 25 °C; kcat 10 s^-1, concentration(NADH) 7.5e-05 to 0.0002 M, concentration(Fumarate) 0.002 M, Km(NADH) 7.5e-05 M